Localization and function of some Hsp40s and Hsp70s

Organism: Plasmodium falciparum 3D7
Source: Malaria Parasite Metabolic Pathways (MPMP)

Category: Biochemistry > Post-translational - Chaperones and protein structure modifications

Proteins in the map:
- PF3D7_0409400: chaperone protein dnaj; heat shock protein 40
- PF3D7_1437900: HSP40, subfamily A
- PF3D7_1108700: heat shock protein 40, type ii
- PF3D7_1211400
- PF3D7_0113700: heat shock protein 40, type II
- PF3D7_0201800: knob associated heat shock protein 40
- PF3D7_0501100: co-chaperone j domain protein jdp
- PF3D7_1318800: translocation protein SEC63
- PF3D7_0500800
- PF3D7_1253000: gametocyte exported protein 1 gametocyte erythrocyte cytosolic protein
- PF3D7_0102200: ring-infected erythrocyte surface antigen
- PF3D7_1149500
- PF3D7_1149200: ring-infected erythrocyte surface antigen
- PF3D7_1039100
- PF3D7_0818900: PfHsp70-1
- PF3D7_0917900: PfHsp70-2
- PF3D7_1134000: PfHsp70-3
- PF3D7_0831700: PfHsp70-x
- PF3D7_1344200: PfHsp70-y
- PF3D7_0708800
